L-methionine biosynthesis via salvage pathway in Thermotoga sp. (strain RQ2)

Class: Amino-acid biosynthesis

Sub-pathway: L-methionine from S-methyl-5-thio-alpha-D-ribose 1-phosphate
Step 1 of 6: Methylthioribose-1-phosphate isomerase, gene mtnA (TRQ2_0016), UniProt B1LC23, EC 5.3.1.23
  5-(methylsulfanyl)-alpha-D-ribose 1-phosphate = 5-(methylsulfanyl)-D-ribulose 1-phosphate [RHEA:19989]
  Evidence for the pathway: by sequence model
